Reaction: NADH (MNXM10) + H(+) (MNXM1) + 3-Oxo-Delta5-steroid (MNXM734927) = 3beta-Hydroxy-Delta5-steroid (MNXM740486) + NAD(+) (MNXM8)
Mass and charge balanced.

The same reaction in each source database:
- KEGG: 3beta-Hydroxy-Delta5-steroid + NAD+ <=> 3-Oxo-Delta5-steroid + NADH + H+
- ModelSEED: NAD + 3beta-Hydroxy-delta5-steroid = NADH + H+ + 3-Oxo-delta5-steroid

Names: 3beta-hydroxy-delta5-steroid:NAD+ 3-oxidoreductase; 3beta-Hydroxy-delta5-steroid:NAD+ 3-oxidoreductase; R03176; 3beta-hydroxy-Delta(5)-steroid dehydrogenase
EC numbers: 1.1.1.145 (3beta-hydroxy-Delta(5)-steroid dehydrogenase)
Source identifiers: KEGG R03176, ModelSEED rxn02272
MetaNetX MNXR148053
